# C8B mutation
KEGG variant 732v1, Homo sapiens
Type: Loss of function
Gene: C8B  complement component C8 beta chain isoform 1 preproprotein

Variations:
  mutations; OmimVar: 120960

Networks:
  Complement cascade (nt06513)

Diseases:
  Late complement pathway defects (H00103)

References:
  Saucedo L et al. Delineation of additional genetic bases for C8 beta deficiency. Prevalence of null alleles and predominance of C-->T transition in their genesis. J Immunol 155:5022-8 (1995) PMID:7594510
